Deacylation: reactions of human microbiome metabolites

Source: MiMeDB, the Microbial Metabolites Database

Reactions (main precursor => main product)
CL(14:1(11Z)/15:1(11Z)/16:0/23:1(11Z)) => 2-MLCL(16:0/23:1(11Z)/14:1(11Z)/0:0); enzyme: Cardiolipin-specific deacylase 1, mitochondrial; found in 2 microbes, among them Saccharomyces cerevisiae, Schizosaccharomyces pombe; source RHEA
CL(14:1(11Z)/15:1(11Z)/16:0/23:1(9Z)) => 2-MLCL(16:0/23:1(9Z)/14:1(11Z)/0:0); enzyme: Cardiolipin-specific deacylase 1, mitochondrial; found in 2 microbes, among them Saccharomyces cerevisiae, Schizosaccharomyces pombe; source RHEA
CL(14:1(11Z)/15:1(11Z)/16:0/25:0) => 2-MLCL(16:0/25:0/14:1(11Z)/0:0); enzyme: Cardiolipin-specific deacylase 1, mitochondrial; found in 2 microbes, among them Saccharomyces cerevisiae, Schizosaccharomyces pombe; source RHEA
CL(14:1(11Z)/15:1(11Z)/16:0/25:1(11Z)) => 2-MLCL(16:0/25:1(11Z)/14:1(11Z)/0:0); enzyme: Cardiolipin-specific deacylase 1, mitochondrial; found in 2 microbes, among them Saccharomyces cerevisiae, Schizosaccharomyces pombe; source RHEA
CL(14:1(11Z)/15:1(11Z)/16:0/25:1(9Z)) => 2-MLCL(16:0/25:1(9Z)/14:1(11Z)/0:0); enzyme: Cardiolipin-specific deacylase 1, mitochondrial; found in 2 microbes, among them Saccharomyces cerevisiae, Schizosaccharomyces pombe; source RHEA
CL(14:1(11Z)/15:1(11Z)/16:0/27:0) => 2-MLCL(16:0/27:0/14:1(11Z)/0:0); enzyme: Cardiolipin-specific deacylase 1, mitochondrial; found in 2 microbes, among them Saccharomyces cerevisiae, Schizosaccharomyces pombe; source RHEA
CL(14:1(11Z)/15:1(11Z)/16:0/27:1(11Z)) => 2-MLCL(16:0/27:1(11Z)/14:1(11Z)/0:0); enzyme: Cardiolipin-specific deacylase 1, mitochondrial; found in 2 microbes, among them Saccharomyces cerevisiae, Schizosaccharomyces pombe; source RHEA
CL(14:1(11Z)/15:1(11Z)/16:0/27:1(9Z)) => 2-MLCL(16:0/27:1(9Z)/14:1(11Z)/0:0); enzyme: Cardiolipin-specific deacylase 1, mitochondrial; found in 2 microbes, among them Saccharomyces cerevisiae, Schizosaccharomyces pombe; source RHEA
CL(14:1(11Z)/15:1(11Z)/16:1(11Z)/23:1(11Z)) => 2-MLCL(16:1(11Z)/23:1(11Z)/14:1(11Z)/0:0); enzyme: Cardiolipin-specific deacylase 1, mitochondrial; found in 2 microbes, among them Saccharomyces cerevisiae, Schizosaccharomyces pombe; source RHEA
CL(14:1(11Z)/15:1(11Z)/16:1(11Z)/23:1(9Z)) => 2-MLCL(16:1(11Z)/23:1(9Z)/14:1(11Z)/0:0); enzyme: Cardiolipin-specific deacylase 1, mitochondrial; found in 2 microbes, among them Saccharomyces cerevisiae, Schizosaccharomyces pombe; source RHEA
CL(14:1(11Z)/15:1(11Z)/16:1(11Z)/25:0) => 2-MLCL(16:1(11Z)/25:0/14:1(11Z)/0:0); enzyme: Cardiolipin-specific deacylase 1, mitochondrial; found in 2 microbes, among them Saccharomyces cerevisiae, Schizosaccharomyces pombe; source RHEA
CL(14:1(11Z)/15:1(11Z)/16:1(11Z)/25:1(11Z)) => 2-MLCL(16:1(11Z)/25:1(11Z)/14:1(11Z)/0:0); enzyme: Cardiolipin-specific deacylase 1, mitochondrial; found in 2 microbes, among them Saccharomyces cerevisiae, Schizosaccharomyces pombe; source RHEA
CL(14:1(11Z)/15:1(11Z)/16:1(11Z)/25:1(9Z)) => 2-MLCL(16:1(11Z)/25:1(9Z)/14:1(11Z)/0:0); enzyme: Cardiolipin-specific deacylase 1, mitochondrial; found in 2 microbes, among them Saccharomyces cerevisiae, Schizosaccharomyces pombe; source RHEA
CL(14:1(11Z)/15:1(11Z)/16:1(11Z)/27:0) => 2-MLCL(16:1(11Z)/27:0/14:1(11Z)/0:0); enzyme: Cardiolipin-specific deacylase 1, mitochondrial; found in 2 microbes, among them Saccharomyces cerevisiae, Schizosaccharomyces pombe; source RHEA
CL(14:1(11Z)/15:1(11Z)/16:1(11Z)/27:1(11Z)) => 2-MLCL(16:1(11Z)/27:1(11Z)/14:1(11Z)/0:0); enzyme: Cardiolipin-specific deacylase 1, mitochondrial; found in 2 microbes, among them Saccharomyces cerevisiae, Schizosaccharomyces pombe; source RHEA
CL(14:1(11Z)/15:1(11Z)/16:1(11Z)/27:1(9Z)) => 2-MLCL(16:1(11Z)/27:1(9Z)/14:1(11Z)/0:0); enzyme: Cardiolipin-specific deacylase 1, mitochondrial; found in 2 microbes, among them Saccharomyces cerevisiae, Schizosaccharomyces pombe; source RHEA
CL(14:1(11Z)/15:1(11Z)/16:1(9Z)/23:1(11Z)) => 2-MLCL(16:1(9Z)/23:1(11Z)/14:1(11Z)/0:0); enzyme: Cardiolipin-specific deacylase 1, mitochondrial; found in 2 microbes, among them Saccharomyces cerevisiae, Schizosaccharomyces pombe; source RHEA
CL(14:1(11Z)/15:1(11Z)/16:1(9Z)/23:1(9Z)) => 2-MLCL(16:1(9Z)/23:1(9Z)/14:1(11Z)/0:0); enzyme: Cardiolipin-specific deacylase 1, mitochondrial; found in 2 microbes, among them Saccharomyces cerevisiae, Schizosaccharomyces pombe; source RHEA
CL(14:1(11Z)/15:1(11Z)/16:1(9Z)/25:0) => 2-MLCL(16:1(9Z)/25:0/14:1(11Z)/0:0); enzyme: Cardiolipin-specific deacylase 1, mitochondrial; found in 2 microbes, among them Saccharomyces cerevisiae, Schizosaccharomyces pombe; source RHEA
CL(14:1(11Z)/15:1(11Z)/16:1(9Z)/25:1(11Z)) => 2-MLCL(16:1(9Z)/25:1(11Z)/14:1(11Z)/0:0); enzyme: Cardiolipin-specific deacylase 1, mitochondrial; found in 2 microbes, among them Saccharomyces cerevisiae, Schizosaccharomyces pombe; source RHEA
CL(14:1(11Z)/15:1(11Z)/16:1(9Z)/25:1(9Z)) => 2-MLCL(16:1(9Z)/25:1(9Z)/14:1(11Z)/0:0); enzyme: Cardiolipin-specific deacylase 1, mitochondrial; found in 2 microbes, among them Saccharomyces cerevisiae, Schizosaccharomyces pombe; source RHEA
CL(14:1(11Z)/15:1(11Z)/16:1(9Z)/27:0) => 2-MLCL(16:1(9Z)/27:0/14:1(11Z)/0:0); enzyme: Cardiolipin-specific deacylase 1, mitochondrial; found in 2 microbes, among them Saccharomyces cerevisiae, Schizosaccharomyces pombe; source RHEA
CL(14:1(11Z)/15:1(11Z)/16:1(9Z)/27:1(11Z)) => 2-MLCL(16:1(9Z)/27:1(11Z)/14:1(11Z)/0:0); enzyme: Cardiolipin-specific deacylase 1, mitochondrial; found in 2 microbes, among them Saccharomyces cerevisiae, Schizosaccharomyces pombe; source RHEA
CL(14:1(11Z)/15:1(11Z)/16:1(9Z)/27:1(9Z)) => 2-MLCL(16:1(9Z)/27:1(9Z)/14:1(11Z)/0:0); enzyme: Cardiolipin-specific deacylase 1, mitochondrial; found in 2 microbes, among them Saccharomyces cerevisiae, Schizosaccharomyces pombe; source RHEA
CL(14:1(11Z)/15:1(11Z)/18:0/23:1(11Z)) => 2-MLCL(18:0/23:1(11Z)/14:1(11Z)/0:0); enzyme: Cardiolipin-specific deacylase 1, mitochondrial; found in 2 microbes, among them Saccharomyces cerevisiae, Schizosaccharomyces pombe; source RHEA
CL(14:1(11Z)/15:1(11Z)/18:0/23:1(9Z)) => 2-MLCL(18:0/23:1(9Z)/14:1(11Z)/0:0); enzyme: Cardiolipin-specific deacylase 1, mitochondrial; found in 2 microbes, among them Saccharomyces cerevisiae, Schizosaccharomyces pombe; source RHEA
CL(14:1(11Z)/15:1(11Z)/18:0/25:0) => 2-MLCL(18:0/25:0/14:1(11Z)/0:0); enzyme: Cardiolipin-specific deacylase 1, mitochondrial; found in 2 microbes, among them Saccharomyces cerevisiae, Schizosaccharomyces pombe; source RHEA
CL(14:1(11Z)/15:1(11Z)/18:0/25:1(11Z)) => 2-MLCL(18:0/25:1(11Z)/14:1(11Z)/0:0); enzyme: Cardiolipin-specific deacylase 1, mitochondrial; found in 2 microbes, among them Saccharomyces cerevisiae, Schizosaccharomyces pombe; source RHEA
CL(14:1(11Z)/15:1(11Z)/18:0/25:1(9Z)) => 2-MLCL(18:0/25:1(9Z)/14:1(11Z)/0:0); enzyme: Cardiolipin-specific deacylase 1, mitochondrial; found in 2 microbes, among them Saccharomyces cerevisiae, Schizosaccharomyces pombe; source RHEA
CL(14:1(11Z)/15:1(9Z)/15:1(9Z)/26:0) => 2-MLCL(14:1(11Z)/0:0/15:1(9Z)/26:0); enzyme: Cardiolipin-specific deacylase 1, mitochondrial; found in 2 microbes, among them Saccharomyces cerevisiae, Schizosaccharomyces pombe; source RHEA
CL(14:1(11Z)/15:1(9Z)/15:1(9Z)/26:1(11Z)) => 2-MLCL(14:1(11Z)/0:0/15:1(9Z)/26:1(11Z)); enzyme: Cardiolipin-specific deacylase 1, mitochondrial; found in 2 microbes, among them Saccharomyces cerevisiae, Schizosaccharomyces pombe; source RHEA
CL(14:1(11Z)/15:1(9Z)/15:1(9Z)/28:0) => 2-MLCL(14:1(11Z)/0:0/15:1(9Z)/28:0); enzyme: Cardiolipin-specific deacylase 1, mitochondrial; found in 2 microbes, among them Saccharomyces cerevisiae, Schizosaccharomyces pombe; source RHEA
CL(14:1(11Z)/15:1(9Z)/15:1(9Z)/28:1(11Z)) => 2-MLCL(14:1(11Z)/0:0/15:1(9Z)/28:1(11Z)); enzyme: Cardiolipin-specific deacylase 1, mitochondrial; found in 2 microbes, among them Saccharomyces cerevisiae, Schizosaccharomyces pombe; source RHEA
CL(14:1(11Z)/15:1(9Z)/16:0/23:1(11Z)) => 2-MLCL(16:0/23:1(11Z)/14:1(11Z)/0:0); enzyme: Cardiolipin-specific deacylase 1, mitochondrial; found in 2 microbes, among them Saccharomyces cerevisiae, Schizosaccharomyces pombe; source RHEA
CL(14:1(11Z)/15:1(9Z)/16:0/23:1(9Z)) => 2-MLCL(16:0/23:1(9Z)/14:1(11Z)/0:0); enzyme: Cardiolipin-specific deacylase 1, mitochondrial; found in 2 microbes, among them Saccharomyces cerevisiae, Schizosaccharomyces pombe; source RHEA
CL(14:1(11Z)/15:1(9Z)/16:0/25:0) => 2-MLCL(16:0/25:0/14:1(11Z)/0:0); enzyme: Cardiolipin-specific deacylase 1, mitochondrial; found in 2 microbes, among them Saccharomyces cerevisiae, Schizosaccharomyces pombe; source RHEA
CL(14:1(11Z)/15:1(9Z)/16:0/25:1(11Z)) => 2-MLCL(16:0/25:1(11Z)/14:1(11Z)/0:0); enzyme: Cardiolipin-specific deacylase 1, mitochondrial; found in 2 microbes, among them Saccharomyces cerevisiae, Schizosaccharomyces pombe; source RHEA
CL(14:1(11Z)/15:1(9Z)/16:0/25:1(9Z)) => 2-MLCL(16:0/25:1(9Z)/14:1(11Z)/0:0); enzyme: Cardiolipin-specific deacylase 1, mitochondrial; found in 2 microbes, among them Saccharomyces cerevisiae, Schizosaccharomyces pombe; source RHEA
CL(14:1(11Z)/15:1(9Z)/16:0/27:0) => 2-MLCL(16:0/27:0/14:1(11Z)/0:0); enzyme: Cardiolipin-specific deacylase 1, mitochondrial; found in 2 microbes, among them Saccharomyces cerevisiae, Schizosaccharomyces pombe; source RHEA
CL(14:1(11Z)/15:1(9Z)/16:0/27:1(11Z)) => 2-MLCL(16:0/27:1(11Z)/14:1(11Z)/0:0); enzyme: Cardiolipin-specific deacylase 1, mitochondrial; found in 2 microbes, among them Saccharomyces cerevisiae, Schizosaccharomyces pombe; source RHEA
CL(14:1(11Z)/15:1(9Z)/16:0/27:1(9Z)) => 2-MLCL(16:0/27:1(9Z)/14:1(11Z)/0:0); enzyme: Cardiolipin-specific deacylase 1, mitochondrial; found in 2 microbes, among them Saccharomyces cerevisiae, Schizosaccharomyces pombe; source RHEA
CL(14:1(11Z)/15:1(9Z)/16:1(11Z)/23:1(11Z)) => 2-MLCL(16:1(11Z)/23:1(11Z)/14:1(11Z)/0:0); enzyme: Cardiolipin-specific deacylase 1, mitochondrial; found in 2 microbes, among them Saccharomyces cerevisiae, Schizosaccharomyces pombe; source RHEA
CL(14:1(11Z)/15:1(9Z)/16:1(11Z)/23:1(9Z)) => 2-MLCL(16:1(11Z)/23:1(9Z)/14:1(11Z)/0:0); enzyme: Cardiolipin-specific deacylase 1, mitochondrial; found in 2 microbes, among them Saccharomyces cerevisiae, Schizosaccharomyces pombe; source RHEA
CL(14:1(11Z)/15:1(9Z)/16:1(11Z)/25:0) => 2-MLCL(16:1(11Z)/25:0/14:1(11Z)/0:0); enzyme: Cardiolipin-specific deacylase 1, mitochondrial; found in 2 microbes, among them Saccharomyces cerevisiae, Schizosaccharomyces pombe; source RHEA
CL(14:1(11Z)/15:1(9Z)/16:1(11Z)/25:1(11Z)) => 2-MLCL(16:1(11Z)/25:1(11Z)/14:1(11Z)/0:0); enzyme: Cardiolipin-specific deacylase 1, mitochondrial; found in 2 microbes, among them Saccharomyces cerevisiae, Schizosaccharomyces pombe; source RHEA
CL(14:1(11Z)/15:1(9Z)/16:1(11Z)/25:1(9Z)) => 2-MLCL(16:1(11Z)/25:1(9Z)/14:1(11Z)/0:0); enzyme: Cardiolipin-specific deacylase 1, mitochondrial; found in 2 microbes, among them Saccharomyces cerevisiae, Schizosaccharomyces pombe; source RHEA
CL(14:1(11Z)/15:1(9Z)/16:1(11Z)/27:0) => 2-MLCL(16:1(11Z)/27:0/14:1(11Z)/0:0); enzyme: Cardiolipin-specific deacylase 1, mitochondrial; found in 2 microbes, among them Saccharomyces cerevisiae, Schizosaccharomyces pombe; source RHEA
CL(14:1(11Z)/15:1(9Z)/16:1(11Z)/27:1(11Z)) => 2-MLCL(16:1(11Z)/27:1(11Z)/14:1(11Z)/0:0); enzyme: Cardiolipin-specific deacylase 1, mitochondrial; found in 2 microbes, among them Saccharomyces cerevisiae, Schizosaccharomyces pombe; source RHEA
CL(14:1(11Z)/15:1(9Z)/16:1(11Z)/27:1(9Z)) => 2-MLCL(16:1(11Z)/27:1(9Z)/14:1(11Z)/0:0); enzyme: Cardiolipin-specific deacylase 1, mitochondrial; found in 2 microbes, among them Saccharomyces cerevisiae, Schizosaccharomyces pombe; source RHEA
CL(14:1(11Z)/15:1(9Z)/16:1(9Z)/23:1(11Z)) => 2-MLCL(16:1(9Z)/23:1(11Z)/14:1(11Z)/0:0); enzyme: Cardiolipin-specific deacylase 1, mitochondrial; found in 2 microbes, among them Saccharomyces cerevisiae, Schizosaccharomyces pombe; source RHEA
CL(14:1(11Z)/15:1(9Z)/16:1(9Z)/23:1(9Z)) => 2-MLCL(16:1(9Z)/23:1(9Z)/14:1(11Z)/0:0); enzyme: Cardiolipin-specific deacylase 1, mitochondrial; found in 2 microbes, among them Saccharomyces cerevisiae, Schizosaccharomyces pombe; source RHEA
CL(14:1(11Z)/15:1(9Z)/16:1(9Z)/25:0) => 2-MLCL(16:1(9Z)/25:0/14:1(11Z)/0:0); enzyme: Cardiolipin-specific deacylase 1, mitochondrial; found in 2 microbes, among them Saccharomyces cerevisiae, Schizosaccharomyces pombe; source RHEA
CL(14:1(11Z)/15:1(9Z)/16:1(9Z)/25:1(11Z)) => 2-MLCL(16:1(9Z)/25:1(11Z)/14:1(11Z)/0:0); enzyme: Cardiolipin-specific deacylase 1, mitochondrial; found in 2 microbes, among them Saccharomyces cerevisiae, Schizosaccharomyces pombe; source RHEA
CL(14:1(11Z)/15:1(9Z)/16:1(9Z)/25:1(9Z)) => 2-MLCL(16:1(9Z)/25:1(9Z)/14:1(11Z)/0:0); enzyme: Cardiolipin-specific deacylase 1, mitochondrial; found in 2 microbes, among them Saccharomyces cerevisiae, Schizosaccharomyces pombe; source RHEA
CL(14:1(11Z)/16:0/14:1(9Z)/16:0) => 2-MLCL(14:1(11Z)/0:0/14:1(9Z)/16:0); enzyme: Cardiolipin-specific deacylase 1, mitochondrial; found in 2 microbes, among them Saccharomyces cerevisiae, Schizosaccharomyces pombe; source RHEA
CL(14:1(11Z)/16:0/16:0/16:0) => 2-MLCL(14:1(11Z)/0:0/16:0/16:0); enzyme: Cardiolipin-specific deacylase 1, mitochondrial; found in 2 microbes, among them Saccharomyces cerevisiae, Schizosaccharomyces pombe; source RHEA
CL(14:1(11Z)/16:0/16:0/16:1(11Z)) => 2-MLCL(14:1(11Z)/0:0/16:0/16:1(11Z)); enzyme: Cardiolipin-specific deacylase 1, mitochondrial; found in 2 microbes, among them Saccharomyces cerevisiae, Schizosaccharomyces pombe; source RHEA
CL(14:1(11Z)/16:0/16:0/16:1(9Z)) => 2-MLCL(14:1(11Z)/0:0/16:0/16:1(9Z)); enzyme: Cardiolipin-specific deacylase 1, mitochondrial; found in 2 microbes, among them Saccharomyces cerevisiae, Schizosaccharomyces pombe; source RHEA
CL(14:1(11Z)/16:0/16:0/18:0) => 2-MLCL(14:1(11Z)/0:0/16:0/18:0); enzyme: Cardiolipin-specific deacylase 1, mitochondrial; found in 2 microbes, among them Saccharomyces cerevisiae, Schizosaccharomyces pombe; source RHEA
CL(14:1(11Z)/16:0/16:0/18:1(11Z)) => 2-MLCL(14:1(11Z)/0:0/16:0/18:1(11Z)); enzyme: Cardiolipin-specific deacylase 1, mitochondrial; found in 2 microbes, among them Saccharomyces cerevisiae, Schizosaccharomyces pombe; source RHEA
CL(14:1(11Z)/16:0/16:0/18:1(9Z)) => 2-MLCL(14:1(11Z)/0:0/16:0/18:1(9Z)); enzyme: Cardiolipin-specific deacylase 1, mitochondrial; found in 2 microbes, among them Saccharomyces cerevisiae, Schizosaccharomyces pombe; source RHEA
CL(14:1(11Z)/16:0/16:0/20:0) => 2-MLCL(14:1(11Z)/0:0/16:0/20:0); enzyme: Cardiolipin-specific deacylase 1, mitochondrial; found in 2 microbes, among them Saccharomyces cerevisiae, Schizosaccharomyces pombe; source RHEA
CL(14:1(11Z)/16:0/16:0/20:1(11Z)) => 2-MLCL(14:1(11Z)/0:0/16:0/20:1(11Z)); enzyme: Cardiolipin-specific deacylase 1, mitochondrial; found in 2 microbes, among them Saccharomyces cerevisiae, Schizosaccharomyces pombe; source RHEA
CL(14:1(11Z)/16:0/16:0/20:1(13Z)) => 2-MLCL(14:1(11Z)/0:0/16:0/20:1(13Z)); enzyme: Cardiolipin-specific deacylase 1, mitochondrial; found in 2 microbes, among them Saccharomyces cerevisiae, Schizosaccharomyces pombe; source RHEA
CL(14:1(11Z)/16:0/16:0/22:0) => 2-MLCL(14:1(11Z)/0:0/16:0/22:0); enzyme: Cardiolipin-specific deacylase 1, mitochondrial; found in 2 microbes, among them Saccharomyces cerevisiae, Schizosaccharomyces pombe; source RHEA
CL(14:1(11Z)/16:0/16:0/22:1(11Z)) => 2-MLCL(14:1(11Z)/0:0/16:0/22:1(11Z)); enzyme: Cardiolipin-specific deacylase 1, mitochondrial; found in 2 microbes, among them Saccharomyces cerevisiae, Schizosaccharomyces pombe; source RHEA
CL(14:1(11Z)/16:0/16:0/22:1(9Z)) => 2-MLCL(14:1(11Z)/0:0/16:0/22:1(9Z)); enzyme: Cardiolipin-specific deacylase 1, mitochondrial; found in 2 microbes, among them Saccharomyces cerevisiae, Schizosaccharomyces pombe; source RHEA
CL(14:1(11Z)/16:0/16:0/24:0) => 2-MLCL(14:1(11Z)/0:0/16:0/24:0); enzyme: Cardiolipin-specific deacylase 1, mitochondrial; found in 2 microbes, among them Saccharomyces cerevisiae, Schizosaccharomyces pombe; source RHEA
CL(14:1(11Z)/16:0/16:0/24:1(11Z)) => 2-MLCL(14:1(11Z)/0:0/16:0/24:1(11Z)); enzyme: Cardiolipin-specific deacylase 1, mitochondrial; found in 2 microbes, among them Saccharomyces cerevisiae, Schizosaccharomyces pombe; source RHEA
CL(14:1(11Z)/16:0/16:0/24:1(9Z)) => 2-MLCL(14:1(11Z)/0:0/16:0/24:1(9Z)); enzyme: Cardiolipin-specific deacylase 1, mitochondrial; found in 2 microbes, among them Saccharomyces cerevisiae, Schizosaccharomyces pombe; source RHEA
CL(14:1(11Z)/16:0/16:0/26:0) => 2-MLCL(14:1(11Z)/0:0/16:0/26:0); enzyme: Cardiolipin-specific deacylase 1, mitochondrial; found in 2 microbes, among them Saccharomyces cerevisiae, Schizosaccharomyces pombe; source RHEA
CL(14:1(11Z)/16:0/16:0/26:1(11Z)) => 2-MLCL(14:1(11Z)/0:0/16:0/26:1(11Z)); enzyme: Cardiolipin-specific deacylase 1, mitochondrial; found in 2 microbes, among them Saccharomyces cerevisiae, Schizosaccharomyces pombe; source RHEA
CL(14:1(11Z)/16:0/16:1(11Z)/16:1(11Z)) => 2-MLCL(14:1(11Z)/0:0/16:1(11Z)/16:1(11Z)); enzyme: Cardiolipin-specific deacylase 1, mitochondrial; found in 2 microbes, among them Saccharomyces cerevisiae, Schizosaccharomyces pombe; source RHEA
CL(14:1(11Z)/16:0/16:1(11Z)/16:1(9Z)) => 2-MLCL(14:1(11Z)/0:0/16:1(11Z)/16:1(9Z)); enzyme: Cardiolipin-specific deacylase 1, mitochondrial; found in 2 microbes, among them Saccharomyces cerevisiae, Schizosaccharomyces pombe; source RHEA
CL(14:1(11Z)/16:0/16:1(11Z)/18:0) => 2-MLCL(14:1(11Z)/0:0/16:1(11Z)/18:0); enzyme: Cardiolipin-specific deacylase 1, mitochondrial; found in 2 microbes, among them Saccharomyces cerevisiae, Schizosaccharomyces pombe; source RHEA
CL(14:1(11Z)/16:0/16:1(11Z)/18:1(11Z)) => 2-MLCL(14:1(11Z)/0:0/16:1(11Z)/18:1(11Z)); enzyme: Cardiolipin-specific deacylase 1, mitochondrial; found in 2 microbes, among them Saccharomyces cerevisiae, Schizosaccharomyces pombe; source RHEA
CL(14:1(11Z)/16:0/16:1(11Z)/18:1(9Z)) => 2-MLCL(14:1(11Z)/0:0/16:1(11Z)/18:1(9Z)); enzyme: Cardiolipin-specific deacylase 1, mitochondrial; found in 2 microbes, among them Saccharomyces cerevisiae, Schizosaccharomyces pombe; source RHEA
CL(14:1(11Z)/16:0/16:1(11Z)/20:0) => 2-MLCL(14:1(11Z)/0:0/16:1(11Z)/20:0); enzyme: Cardiolipin-specific deacylase 1, mitochondrial; found in 2 microbes, among them Saccharomyces cerevisiae, Schizosaccharomyces pombe; source RHEA
CL(14:1(11Z)/16:0/16:1(11Z)/20:1(11Z)) => 2-MLCL(14:1(11Z)/0:0/16:1(11Z)/20:1(11Z)); enzyme: Cardiolipin-specific deacylase 1, mitochondrial; found in 2 microbes, among them Saccharomyces cerevisiae, Schizosaccharomyces pombe; source RHEA
CL(14:1(11Z)/16:0/16:1(11Z)/20:1(13Z)) => 2-MLCL(14:1(11Z)/0:0/16:1(11Z)/20:1(13Z)); enzyme: Cardiolipin-specific deacylase 1, mitochondrial; found in 2 microbes, among them Saccharomyces cerevisiae, Schizosaccharomyces pombe; source RHEA